# FEN1 (flap structure-specific endonuclease 1)

Organism: Homo sapiens
Source: PhosphoSitePlus regulatory sites

Modified sites with a known effect (11):
- K168 sumoylation: ASCAALVkAGKVYAA | domain XPG_I | function: protein degradation; ubiquitination | PMID 22749529
- S187 phosphorylation: MDCLTFGsPVLMRHL | domain XPG_I | function: sumoylation; protein degradation; protein stabilization; molecular association, regulation; intracellular localization; enzymatic activity, inhibited; enzymatic activity, induced | process: cell cycle regulation; DNA repair, induced | protein binding: PCNA (disrupted) | note: Interaction with early protein (IE1) of HCMV AD169 virus increases FEN1 phosphorylation and enhances its stability | PMID 12853968; 18443037; 20729856; 22749529; 33770148
- R192 methylation: FGSPVLMrHLTASEA | domain XPG_I | function: molecular association, regulation; methylation; intracellular localization; phosphorylation | process: cell cycle regulation | protein binding: PCNA (induced) | note: R192 methylation inhibits succinylation | PMID 20729856; 32783654
- K200 succinylation: HLTASEAkKLPIQEF | domain XPG_I | function: molecular association, regulation; methylation | process: cell cycle regulation; DNA repair, induced | protein binding: RAD1 (induced); HUS1 (induced) | note: R192 methylation inhibits succinylation | PMID 32783654
- K354 acetylation: TGSLSSAkRKEPEPK | function: molecular association, regulation; enzymatic activity, inhibited | other binding: DNA (disrupted) | PMID 11430825
- K354 ubiquitylation: TGSLSSAkRKEPEPK | function: protein degradation; ubiquitination | PMID 22749529
- K375 acetylation: AKTGAAGkFKRGK__ | function: molecular association, regulation; enzymatic activity, inhibited | other binding: DNA (disrupted) | PMID 11430825
- K377 acetylation: TGAAGKFkRGK____ | function: molecular association, regulation; enzymatic activity, inhibited | other binding: DNA (disrupted) | PMID 11430825
- K377 monomethylation: TGAAGKFkRGK____ | process: DNA repair, induced | PMID 29029401
- K377 methylation: TGAAGKFkRGK____ | function: molecular association, regulation | process: DNA repair, induced | other binding: DNA (disrupted) | note: essential for cell survival to replicative stress | PMID 28611278
- K380 acetylation: AGKFKRGk_______ | function: molecular association, regulation; enzymatic activity, inhibited | other binding: DNA (disrupted) | PMID 11430825

Protein type: DNA repair, damage; DNA-binding; Deoxyribonuclease; EC 3.1.-.-; Nuclear receptor co-regulator; Nucleolus; Ribonuclease
UniProt: P39748
